dkk1b (ZFIN:ZDB-GENE-990708-5)
GO-CAM causal activity model. Organism: Danio rerio.

Annotated activities:
- dkk1b acts causally upstream of or within negative regulation of canonical Wnt signaling pathway [genetic interaction: PMID 22669824]
- dkk1b acts causally upstream of or within endocardial cushion development [mutant phenotype: PMID 14534590]
- dkk1b acts causally upstream of or within posterior lateral line neuromast development [mutant phenotype: PMID 19000839]
- dkk1b acts causally upstream of or within notochord development [genetic interaction: PMID 10625541]
- dkk1b acts causally upstream of or within forebrain neuron differentiation [mutant phenotype: PMID 18799544]
- dkk1b acts causally upstream of or within regulation of cell migration [genetic interaction: PMID 17322405]
- dkk1b acts causally upstream of or within ectoderm development [genetic interaction: PMID 10625541]
- dkk1b acts causally upstream of or within sensory epithelium regeneration [genetic interaction: PMID 23000964]
- dkk1b acts causally upstream of or within cell migration involved in gastrulation [mutant phenotype: PMID 17322405]
- dkk1b acts causally upstream of or within cell dedifferentiation [genetic interaction: PMID 23000964]
- dkk1b acts causally upstream of or within negative regulation of Wnt signaling pathway [genetic interaction: PMID 10625541]
- dkk1b acts causally upstream of or within liver development [genetic interaction: PMID 22313811]
- dkk1b acts causally upstream of or within hepatic duct development [genetic interaction: PMID 22313811]
- dkk1b acts causally upstream of or within forebrain development [genetic interaction: PMID 10625541]
- dkk1b has protein binding [physical interaction: PMID 17322405]
Other statements:
- dkk1b (located in cytoplasm) [direct assay: PMID 17322405]
- dkk1b (located in extracellular region) [direct assay: PMID 17322405]